2-aminoethylphosphonate degradation I (MetaCyc pathway; reactions matched in BKMS-react)

- phosphonoacetaldehyde hydrolase (EC 3.11.1.1): phosphonoacetaldehyde + H2O = acetaldehyde + phosphate
   note: natural substrates
   ids: KEGG R00747; MetaCyc PHOSPHONOACETALDEHYDE-HYDROLASE-RXN; SABIO-RK 1106; BRENDA BR26094
- beta-alanine-pyruvate transaminase (EC 2.6.1.18) [Homo sapiens AGXT2; Mus musculus Agxt2]; 2-aminoethylphosphonate-pyruvate transaminase (EC 2.6.1.37): (2-aminoethyl)phosphonate + pyruvate = 2-phosphonoacetaldehyde + L-alanine
   note: natural substrates
   ids: KEGG R04152; MetaCyc 2.6.1.37-RXN; BRENDA BR47396
- acetaldehyde dehydrogenase (acetylating) (EC 1.2.1.10) [Escherichia coli K-12 mhpF, adhE, eutE]; hexadecanal dehydrogenase (acylating) (EC 1.2.1.42); butanal dehydrogenase (EC 1.2.1.57); propanal dehydrogenase (CoA-propanoylating) (EC 1.2.1.87): acetaldehyde + CoA + NAD+ = acetyl-CoA + NADH + H+
   note: natural substrates
   ids: KEGG R00228; MetaCyc ACETALD-DEHYDROG-RXN; SABIO-RK 163; BRENDA BR36771
Gene names in square brackets are Swiss-Prot proteins with that EC number.